MNXR181455: alcohol dehydrogenase [NAD(P)+]

Reaction: NADH (MNXM10) + H(+) (MNXM1) + octacosanal (MNXM65275) = octacosan-1-ol (MNXM65274) + NAD(+) (MNXM8)
Mass and charge balanced.
Compounds:
- NADH (MNXM10; chebi:57945), C21H27N7O14P2, charge -2, SMILES NC(=O)C1=CN([C@@H]2O[C@H](COP(=O)([O-])OP(=O)([O-])OC[C@H]3O[C@@H](N4C=NC5=C4N=CN=C5N)[C@H](O)[C@@H]3O)[C@@H](O)[C@H]2O)C=CC1
- H(+) (MNXM1; mnx:PROTON), H, charge 1, SMILES [H+]
- octacosanal (MNXM65275; chebi:78441), C28H56O, charge 0, SMILES CCCCCCCCCCCCCCCCCCCCCCCCCCCC=O
- octacosan-1-ol (MNXM65274; chebi:28243), C28H58O, charge 0, SMILES CCCCCCCCCCCCCCCCCCCCCCCCCCCCO
- NAD(+) (MNXM8; chebi:57540), C21H26N7O14P2, charge -1, SMILES NC(=O)C1=CC=C[N+]([C@@H]2O[C@H](COP(=O)([O-])OP(=O)([O-])OC[C@H]3O[C@@H](N4C=NC5=C4N=CN=C5N)[C@H](O)[C@@H]3O)[C@@H](O)[C@H]2O)=C1
EC numbers: 1.1.1.71 (alcohol dehydrogenase [NAD(P)(+)])

The same reaction in each source database:
- ModelSEED rxn36126 (alcohol dehydrogenase [NAD(P)+]; ALCOHOL-DEHYDROGENASE-NADP+-RXN.c.metaexp.CPD-7872_CPD-7884_NAD_NADH; alcohol dehydrogenase [NAD(P)]; alcohol:NAD(P)+ oxidoreductase; aldehyde reductase (NADPH/NADH); retinal reductase): NAD + Octacosanol = NADH + H+ + octacosanal
